NAD(P)H-quinone oxidoreductase subunit 3
KEGG ortholog K05574
Symbol: ndhC
EC: 7.1.1.2

## Reactions catalysed
- Ubiquinone + NADH + H+ + 4 H+ <=> Ubiquinol + NAD+ + 4 H+ (R11945)

## Pathways
- Oxidative phosphorylation (map00190)
- Metabolic pathways (map01100)

## Modules
- NAD(P)H:quinone oxidoreductase, chloroplasts and cyanobacteria (M00145)

## Functional classification
- Enzymes > 7. Translocases > 7.1  Catalysing the translocation of protons > 7.1.1  Linked to oxidoreductase reactions > 7.1.1.2  NADH:ubiquinone reductase (H+-translocating)

## Genes in model organisms
- Arabidopsis thaliana (thale cress): ndhC
- Oryza sativa japonica (Japanese rice): ndhC
- Synechocystis sp. PCC 6803: ndhC

## Cross-references
- COG: COG0838
- GO: 0008137
